Ortholog: arsenite oxidase small subunit
KEGG ortholog K08355
Symbol: aoxA
EC: 1.20.2.1, 1.20.9.1

## Functional classification
  KEGG Orthology (KO) > Brite Hierarchies > Protein families: signaling and cellular processes > Transporters
  Enzymes > 1. Oxidoreductases > 1.20  Acting on phosphorus or arsenic in donors > 1.20.2  With a cytochrome as acceptor > 1.20.2.1  arsenate reductase (cytochrome c)
  Enzymes > 1. Oxidoreductases > 1.20  Acting on phosphorus or arsenic in donors > 1.20.9  With a copper protein as acceptor > 1.20.9.1  arsenate reductase (azurin)
  Transporters > Other transporters > Transmembrane electron carriers

## Cross-references
  GO: 0050611
  TC: 5.A.3.6

## References
  Branco R et al. Identification of an aox system that requires cytochrome c in the highly arsenic-resistant bacterium Ochrobactrum tritici SCII24. Appl Environ Microbiol 75:5141-7 (2009) PMID:19525272 [EC:1.20.2.1]
  Ellis PJ et al. Crystal structure of the 100 kDa arsenite oxidase from Alcaligenes faecalis in two crystal forms at 1.64 A and 2.03 A. Structure 9:125-32 (2001) PMID:11250197 [EC:1.20.9.1]
